unm_tn20b (ZFIN:ZDB-GENE-070117-433)
GO-CAM causal activity model. Organism: Danio rerio.

Annotated activities:
- ZDB-GENE-070117-433 acts causally upstream of or within heart looping [mutant phenotype: PMID 9334285]
- ZDB-GENE-070117-433 acts causally upstream of or within determination of left/right symmetry [mutant phenotype: PMID 9334285]
- ZDB-GENE-070117-433 acts causally upstream of or within embryonic heart tube morphogenesis [mutant phenotype: PMID 9334285]
- ZDB-GENE-070117-433 acts causally upstream of or within heart jogging [mutant phenotype: PMID 9334285]